Octadec-9-ene-1,18-dioic-acid (cpd20871) in ModelSEED biochemistry

formula C18H30O4, charge -2, mass 312.0; SMILES O=C([O-])CCCCCCC/C=C\CCCCCCCC(=O)[O-]; InChIKey SBLKVIQSIHEQOF-UPHRSURJSA-L

Synonyms: 1,18-9Z-octadecenedioic acid; 18-carboxyl oleate; alpha,omega-9Z-octadecenedioate; alpha,omega-9Z-octadecenedioic acid; octadecenedioate; octadecenedioic acid

KEGG C19618; MetaCyc OCTADEC-9-ENE-118-DIOIC-ACID

Formed in:
- 18-Oxooleate => Octadec-9-ene-1,18-dioic-acid (rxn16296, EC 1.2.-.-)
- H2O + NADP + 18-Oxooleate => NADPH + 2 H+ + Octadec-9-ene-1,18-dioic-acid (rxn23773, EC 1.2.1.-)
- Octadec-9-ene-1,18-dioic-acid [outside] <=> Octadec-9-ene-1,18-dioic-acid [inside] (rxn29363)
- NADP + 18-Oxooleate => NADPH + Octadec-9-ene-1,18-dioic-acid (rxn30804)
Consumed in:
- ATP + CoA + Octadec-9-ene-1,18-dioic-acid <=> PPi + AMP + 18-carboxyl oleoyl-CoA (rxn45490)